Relations between molecules in a Homo sapiens pathway from INOH.
The pairs below are inferred automatically from reactions and complexes. Any citations are for those, not for the pair itself. Where INOH names a whole class, such as kinases, every member is listed, tested or not.

- Found in complexes with one another: CASP8, FADD [PMID 9501089, 11717445, 14681455, 15383280, 15746428, 18635548 and 4 more].

Genes (2): CASP8, FADD

Pathway: Caspase8 activation signaling ( Fas signaling pathway )